Schematic representation of the Yang cycle and SAM-C2H4pathway
ETHY. A Theory of Fruit Climacteric Ethylene Emission. Michel Génard, et al. Plant Physiol. 2005 Sep;139(1):531-545. PMC1203401, F1

Schematic representation of the Yang cycle and SAM-C2H4pathway. The metabolites considered are ATP, Met, SAM, MTA, MACC, and C2H4. Chains of reactions involved in their conversions are represented as simple reactions. The ki are the rate constants of the reactions.
